Regulator: sapitinib
Type: chemical
Organism: Homo sapiens
Identifier: CHEBI:132986

Targets:
sapitinib (chemical) down-regulates EGFR by chemical inhibition. Other, PMID 20145185
sapitinib (chemical) down-regulates ERBB2 by chemical inhibition. Other, PMID 20145185
sapitinib (chemical) down-regulates ERBB3 by chemical inhibition. Other
sapitinib (chemical) down-regulates ErbB receptor family (protein family) by chemical inhibition. PMID 20145185
sapitinib (chemical) down-regulates SHC3 by chemical inhibition. PMID 20145185